Organism: Talaromyces pinophilus (Penicillium pinophilum)

Member: UDP-glycosyltransferase, gene TCE0_044f17114, UniProt A0A478EC03, EC 2.4.1.-
  stromemycin aglycone + UDP-alpha-D-glucose => stromemycin + UDP + H(+) [RHEA:81995] PMID:38545685
  Location: Membrane; Single-pass membrane protein
  Function: UDP-glycosyltransferase; part of the gene cluster that mediates the biosynthesis of stromemycin, a depside C-glucoside with two unsaturated C9 side chains belonging to aromatic polyketide glycosides (PubMed:38545685). Acts as the tailoring enzyme responsible for 3-C-glucosylation of bininalkenylresorcylic acid to yield stromemycin (PubMed:38545685).
  Evidence for the pathway: experimental (PMID:38545685)

Pathway: Mycotoxin biosynthesis in Talaromyces pinophilus (Penicillium pinophilum).
